Curated chemical-gene interactions, Comparative Toxicogenomics Database
Organism: Rattus norvegicus

The compound results in increased expression of mRNA:
- Crabp2, Cyp26a1 (PMID 20580668)
- Cyp26b1, Rarb (PMID 17510468)

The compound results in decreased expression of mRNA:
- Hsd17b1, Ptgs1 (PMID 20580668)

Interactions in context:
- the compound binds to and results in decreased activity of CYP26A1 protein (PMID 20580668)
- [the compound co-treated with Vitamin A] results in increased expression of CYP26A1 mRNA (PMID 17510468)
- [the compound results in decreased activity of CYP26A1 protein] which results in increased abundance of Tretinoin (PMID 17510468)
- [the compound co-treated with Vitamin A] results in increased expression of CYP26B1 mRNA (PMID 17510468)
- [the compound results in decreased activity of CYP26B1 protein] which results in increased abundance of Tretinoin (PMID 17510468)
- [the compound co-treated with Vitamin A] results in increased expression of RARB mRNA (PMID 17510468)

Compound: R 115866 (MeSH C406527)
